Type: protein
Organism: Homo sapiens

Curated causal relations that act on it:
- ARNTL (Basic helix-loop-helix ARNT-like protein 1) increases the expression of [this protein] by transcriptional regulation (indirect).
  Evidence (PMID 22750052): Mammalian clocks are primarily based on a transcription and translation feedback loop in which a heterodimeric complex of the transcription factors CLOCK (circadian locomotor output cycles kaput) and BMAL1 (brain and muscle Arnt-like protein 1) activates the expression of its own repressors, the period (PER1-3) and cryptochrome (CRY1,2) proteins.
- CLOCK (Circadian locomoter output cycles protein kaput) increases the expression of [this protein] by transcriptional regulation (indirect).
  Evidence (PMID 22750052): Mammalian clocks are primarily based on a transcription and translation feedback loop in which a heterodimeric complex of the transcription factors CLOCK (circadian locomotor output cycles kaput) and BMAL1 (brain and muscle Arnt-like protein 1) activates the expression of its own repressors, the period (PER1-3) and cryptochrome (CRY1,2) proteins.
- CLOCK/BMAL1 (complex: ARNTL, CLOCK) increases the expression of [this protein] by transcriptional regulation (indirect).
  Evidence (PMID 22750052): Mammalian clocks are primarily based on a transcription and translation feedback loop in which a heterodimeric complex of the transcription factors CLOCK (circadian locomotor output cycles kaput) and BMAL1 (brain and muscle Arnt-like protein 1) activates the expression of its own repressors, the period (PER1-3) and cryptochrome (CRY1,2) proteins.
- RAI1 (Retinoic acid-induced protein 1) increases the expression of [this protein] by transcriptional regulation (indirect).
  Evidence (PMID 22578325; Mus musculus, hypothalamus): Data further show that haploinsufficiency of RAI1 and Rai1 in SMS fibroblasts and the mouse hypothalamus, respectively, results in the transcriptional dysregulation of the circadian clock and causes altered expression and regulation of multiple circadian genes, including PER2, [this protein], CRY1, BMAL1, and others.
- CSNK1D (Casein kinase I isoform delta) destabilizes [this protein] by phosphorylation.
  Evidence (PMID 11865049; Mus musculus): We show here that mPer proteins, negative limbs of the autoregulatory loop, are specific substrates for CKIepsilon and CKIdelta. The CKI phosphorylation of mPer1 and mPer3 proteins results in their rapid degradation, which is dependent on the ubiquitin-proteasome pathway.
- CSNK1E (Casein kinase I isoform epsilon) destabilizes [this protein] by phosphorylation.
  Evidence (PMID 11865049; Mus musculus): We show here that mPer proteins, negative limbs of the autoregulatory loop, are specific substrates for CKIepsilon and CKIdelta. The CKI phosphorylation of mPer1 and mPer3 proteins results in their rapid degradation, which is dependent on the ubiquitin-proteasome pathway.
- CSNK1E (Casein kinase I isoform epsilon) down-regulates the activity of [this protein] by phosphorylation at Ser633 (GISQCGYsSTIVHVP), Ser625 (TAMLSLGsGISQCGY), Ser622 (ILSTAMLsLGSGISQ), Ser628 (LSLGSGIsQCGYSST), Ser634 (ISQCGYSsTIVHVPP), Thr635 (SQCGYSStIVHVPPP).
  Evidence (PMID 11865049; Chlorocebus aethiops, COS-7 cell): The CKI phosphorylation of mPer1 and mPer3 proteins results in their rapid degradation, which is dependent on the ubiquitin-proteasome pathway. Moreover, CKIepsilon and CKIdelta are able to induce nuclear translocation of mPer3, which requires its nuclear localization signal. The mutation in potential phosphorylation sites on mPer3 decreased the extent of both nuclear translocation and degradation of mPer3 that are stimulated by CKIepsilon.   In mut7 in which all of the conserved serine and threonine residues in this region were mutated, the ratio of the shifted band was greatly reduced reproducibly.

Regulated entity: PER3
Identifier: P56645
Protein name: Period circadian protein homolog 3